MNXR150703: (Z)-3-ureidoacrylate amidohydrolase

Reaction: CO2 + (Z)-3-aminoacrylate + NH4(+) = H(+) + (Z)-3-ureidoacrylate + H2O
Mass and charge balanced.
Compounds:
- CO2 (MNXM13; chebi:16526), CO2, charge 0, SMILES O=C=O
- (Z)-3-aminoacrylate (MNXM162288; chebi:59894), C3H4NO2, charge -1, SMILES N/C=C\C(=O)[O-]
- NH4(+) (MNXM729302; chebi:28938), H4N, charge 1, SMILES [H][N+]([H])([H])[H]
- H(+) (MNXM1; mnx:PROTON), H, charge 1, SMILES [H+]
- (Z)-3-ureidoacrylate (MNXM4213; chebi:59891), C4H5N2O3, charge -1, SMILES NC(=O)N/C=C\C(=O)[O-]
- H2O (WATER; mnx:WATER), H2O, charge 0, SMILES [H]O[H]
EC numbers: 3.5.1.110 (ureidoacrylate amidohydrolase)

The same reaction in each source database:
- KEGG R12625 ((Z)-3-ureidoacrylate amidohydrolase): Ureidoacrylate + H2O <=> Aminoacrylate + CO2 + Ammonia
- MetaCyc RXN-12894: (Z)-3-ureidoacrylate + H2O + H+ => (Z)-3-aminoacrylate + CO2 + ammonium
- Rhea 42624: (Z)-3-ureidoacrylate + H2O + H(+) = (Z)-3-aminoacrylate + NH4(+) + CO2
